(S)-2-methyl-3-oxopropanoate + NAD(+) + CoA + H2O = propanoyl-CoA + hydrogencarbonate + NADH + H(+)
Rhea reaction RHEA:76627

Left side:
- (S)-2-methyl-3-oxopropanoate [(S)-methylmalonate semialdehyde]: CHEBI:62413; formula C4H5O3, charge -1; SMILES C[C@@H](C=O)C(=O)[O-]
- NAD(+) [NAD(1−)]: CHEBI:57540; formula C21H26N7O14P2, charge -1; SMILES NC(=O)c1ccc[n+]([C@@H]2O[C@H](COP(=O)([O-])OP(=O)([O-])OC[C@H]3O[C@@H](n4cnc5c(N)ncnc54)[C@H](O)[C@@H]3O)[C@@H](O)[C@H]2O)c1
- CoA [coenzyme A(4−)]: CHEBI:57287; formula C21H32N7O16P3S, charge -4; SMILES CC(C)(COP(=O)([O-])OP(=O)([O-])OC[C@H]1O[C@@H](n2cnc3c(N)ncnc32)[C@H](O)[C@@H]1OP(=O)([O-])[O-])[C@@H](O)C(=O)NCCC(=O)NCCS
- H2O [water]: CHEBI:15377; formula H2O, charge 0; SMILES O
Right side:
- propanoyl-CoA [propionyl-CoA(4−)]: CHEBI:57392; formula C24H36N7O17P3S, charge -4; SMILES CCC(=O)SCCNC(=O)CCNC(=O)[C@H](O)C(C)(C)COP(=O)([O-])OP(=O)([O-])OC[C@H]1O[C@@H](n2cnc3c(N)ncnc32)[C@H](O)[C@@H]1OP(=O)([O-])[O-]
- hydrogencarbonate: CHEBI:17544; formula CHO3, charge -1; SMILES O=C([O-])O
- NADH [NADH(2−)]: CHEBI:57945; formula C21H27N7O14P2, charge -2; SMILES NC(=O)C1=CN([C@@H]2O[C@H](COP(=O)([O-])OP(=O)([O-])OC[C@H]3O[C@@H](n4cnc5c(N)ncnc54)[C@H](O)[C@@H]3O)[C@@H](O)[C@H]2O)C=CC1
- H(+) [hydron]: CHEBI:15378; formula H, charge 1; SMILES [H+]
Reaction SMILES (left to right): C[C@@H](C=O)C(=O)[O-].NC(=O)C1=CC=C[N+]([C@@H]2O[C@H](COP(=O)([O-])OP(=O)([O-])OC[C@H]3O[C@@H](N4C=NC5=C4N=CN=C5N)[C@H](O)[C@@H]3O)[C@@H](O)[C@H]2O)=C1.CC(C)(COP(=O)([O-])OP(=O)([O-])OC[C@H]1O[C@@H](N2C=NC3=C2N=CN=C3N)[C@H](O)[C@@H]1OP(=O)([O-])[O-])[C@@H](O)C(=O)NCCC(=O)NCCS.[H]O[H]>>CCC(=O)SCCNC(=O)CCNC(=O)[C@H](O)C(C)(C)COP(=O)([O-])OP(=O)([O-])OC[C@H]1O[C@@H](N2C=NC3=C2N=CN=C3N)[C@H](O)[C@@H]1OP(=O)([O-])[O-].O=C([O-])O.NC(=O)C1=CN([C@@H]2O[C@H](COP(=O)([O-])OP(=O)([O-])OC[C@H]3O[C@@H](N4C=NC5=C4N=CN=C5N)[C@H](O)[C@@H]3O)[C@@H](O)[C@H]2O)C=CC1.[H+]
Status: approved, chemically balanced.
Gene Ontology function: GO:0004491 methylmalonate-semialdehyde dehydrogenase (acylating, NAD+) activity
Cross-references: Reactome R-HSA-70893.6; MetaCyc RXN-11213; KEGG R00935
Specific form of: 2-methyl-3-oxopropanoate + NAD(+) + CoA + H2O = propanoyl-CoA + hydrogencarbonate + NADH + H(+) (RHEA:20804)

Enzymes curated in Swiss-Prot (4 proteins, 4 organisms):
- Rattus norvegicus (Rat): Aldh6a1, Methylmalonate-semialdehyde/malonate-semialdehyde dehydrogenase [acylating], mitochondrial (Q02253; physiological direction left-to-right; experimental; PMID:2768248)
- Bos taurus (Bovine): ALDH6A1, Methylmalonate-semialdehyde/malonate-semialdehyde dehydrogenase [acylating], mitochondrial (Q07536; physiological direction left-to-right; by similarity)
- Homo sapiens (Human): ALDH6A1, Methylmalonate-semialdehyde/malonate-semialdehyde dehydrogenase [acylating], mitochondrial (Q02252; physiological direction left-to-right; by similarity)
- Mus musculus (Mouse): Aldh6a1, Methylmalonate-semialdehyde/malonate-semialdehyde dehydrogenase [acylating], mitochondrial (Q9EQ20; physiological direction left-to-right; by similarity)

Literature: PMID:2768248
